multiple organisms: enzymatic reactions outside pathways, EC 1.5

Source: MetaCyc

Reactions:
- FAD + NADH + 2 H+ => FADH2 + NAD+ (EC 1.5.1.37; RXN-8506)
   enzyme: NADH-dependent flavin reductase [Lechevalieria aerocolonigenes], encoded by rebF (Q8KI76)
   enzyme: FAD reductase (NADH) [Ralstonia sp. T6], encoded by tcpX (L7VG07)
   enzyme: FAD reductase [Escherichia coli], encoded by fre (b3844); located in cytosol
   enzyme: FAD reductase (NADH) [Cupriavidus nantongensis], encoded by fre (A0A142JK69)
   enzyme: NADH:flavin adenine dinucleotide oxidoreductase [Burkholderia phenoliruptrix], encoded by tftC (O87008)
   enzyme: FAD reductase (NADH) [Ralstonia eutropha], encoded by tcpB (Q471I3); activated by FAD
- (3R,5S)-3-hydroxy-1-pyrroline-5-carboxylate + NAD+ + 2 H2O <=> H+ + erythro-4-hydroxy-L-glutamate + NADH (EC 1.5.1.-; HYDROXYPYRROLINEDEH-RXN)
   enzyme: Δ1-pyrroline-3-hydroxy-5-carboxylate dehydrogenase, gene not recorded (protein Δ1-pyrroline-5-carboxylate dehydrogenase); inhibited by iodoacetate, 1H-imidazole (competitive), p-chloromercuribenzoate, D-proline (competitive), L-proline (competitive), trans-4-hydroxy-L-proline (competitive), N-ethylmaleimide, arsenite
- dimethylamine + H2O + an oxidized electron-transfer flavoprotein + H+ => formaldehyde + methylamine + a reduced electron-transfer flavoprotein (EC 1.5.8.1; 1.5.8.1-RXN)
   enzyme: dimethylamine dehydrogenase [Hyphomicrobium sp. X], encoded by dmd (Q48303); cofactors: a [4Fe-4S] iron-sulfur cluster, 6-S-cysteinyl-flavin mononucleotide; inhibited by trimethylamine (competitive)
- a ubiquinone [out] + a reduced electron-transfer flavoprotein => an ubiquinol [out] + an oxidized electron-transfer flavoprotein + H+ (EC 1.5.5.1; RXN66-550)
   enzyme: electron transfer flavoprotein-ubiquinone oxidoreductase [Homo sapiens], encoded by ETFDH (Q16134); cofactors: a [4Fe-4S] iron-sulfur cluster, FAD
- trimethylamine + H2O + an oxidized electron-transfer flavoprotein + H+ <=> dimethylamine + formaldehyde + a reduced electron-transfer flavoprotein (EC 1.5.8.2; 1.5.8.2-RXN)
   enzyme: trimethylamine dehydrogenase [Methylophilus methylotrophus], encoded by tmd (P16099); cofactors: a [4Fe-4S] iron-sulfur cluster, FMN; inhibited by diethylamine (noncompetitive)
- N1-acetylspermine + oxygen + H2O => N-(3-acetamidopropyl)-4-aminobutanal + propane-1,3-diamine + hydrogen peroxide (EC 1.5.3.14; RXN-10465)
   enzyme: N1-acetylspermine oxidase [Zea mays], encoded by MPAO (O64411); located in cytoplasm, extracellular space
- (6R)-L-erythro-6,7-dihydrobiopterin + NAD(P)H + H+ => (6R)-L-erythro-5,6,7,8-tetrahydrobiopterin + NAD(P)+ (EC 1.5.1.34; RXN-14245)
   enzyme: L-erythro-7,8-dihydrobiopterin reductase [Homo sapiens], encoded by QDPR (P09417); inhibited by p-chloromercuribenzoate, Hg2+, 5,5'-dithio-bis-2-nitrobenzoate, Co2+
- oxygen + H2O + N-methyl-L-tryptophan => hydrogen peroxide + formaldehyde + L-tryptophan (EC 1.5.3.2; RXN0-301)
   enzyme: N-methyl-L-tryptophan oxidase [Escherichia coli], encoded by solA (b1059); cofactors: FAD; inhibited by benzoate (competitive), N-benzylglycine (competitive); located in cytosol
- L-saccharopine + oxygen + H2O => (S)-2-amino-6-oxohexanoate + L-glutamate + hydrogen peroxide (EC 1.5.3.18; RXN-10744)
   enzyme: L-saccharopine oxidase [Schizosaccharomyces pombe], encoded by fap2 (SPAC139.04c); cofactors: FAD
- N1,N12-diacetylspermine + oxygen + H2O => N1-acetylspermidine + 3-acetamidopropanal + hydrogen peroxide (EC 1.5.3.13; RXN-10460)
   enzyme: N1,N12-diacetylspermidine oxidase [Mus musculus], encoded by Paox (Q8C0L6)
- (S)-6-hydroxynicotine + oxygen + H2O => 6-hydroxypseudooxynicotine + hydrogen peroxide (EC 1.5.3.5; S-6-HYDROXYNICOTINE-OXIDASE-RXN)
   enzyme: (S)-6-hydroxynicotine oxidase [Arthrobacter nicotinovorans], encoded by 6-HLNO (Q93NH4)
   enzyme: (S)-6-hydroxynicotine oxidase [Shinella sp. HZN7], encoded by nctB (shn_30305)
- (R)-6-hydroxynicotine + oxygen + H2O => 6-hydroxypseudooxynicotine + hydrogen peroxide (EC 1.5.3.6; R-6-HYDROXYNICOTINE-OXIDASE-RXN)
   enzyme: (R)-6-hydroxynicotine oxidase [Arthrobacter nicotinovorans], encoded by 6-HDNO
- N1-acetylspermine + oxygen + H2O => N1-acetylspermidine + 3-aminopropanal + hydrogen peroxide (EC 1.5.3.16; POLYAMINE-OXIDASE-RXN)
   enzyme: N1-acetylspermine oxidase [Arabidopsis thaliana], encoded by PAO1 (At5g13700); cofactors: FAD; located in peroxisome
- D-proline + an oxidized unknown electron carrier <=> 1-pyrroline-2-carboxylate + a reduced unknown electron carrier + H+ (EC 1.5.99.13; RXN-11185)
   enzyme: D-proline dehydrogenase [Pyrobaculum islandicum], encoded by dpdh (Pisl_1862); cofactors: FAD
- N8-acetylspermidine + oxygen + H2O => propane-1,3-diamine + 4-acetamidobutanal + hydrogen peroxide (EC 1.5.3.15; RXN-10463)
   enzyme: N8-acetylspermidine oxidase, gene not recorded (protein N8-acetylspermidine oxidase (propane-1,3-diamine-forming)); inhibited by hydroxylamine, diphenylthiocarbazone, phenylhydrazine
   enzyme: N8-acetylspermidine oxidase [Saccharomyces cerevisiae], encoded by FMS1 (YMR020W)
- a reduced factor 420 + NADP+ <=> an oxidized factor 420 + NADPH + H+ (EC 1.5.1.40; RXN-12450)
   enzyme: 8-hydroxy-5-deazaflavin:NADPH oxidoreductase, gene not recorded (protein 8-hydroxy-5-deazaflavin:NADPH oxidoreductase monomer); activated by Na+
- riboflavin + NAD(P)H + 2 H+ => reduced riboflavin + NAD(P)+ (EC 1.5.1.41; RXN-12445)
   enzyme: riboflavin reductase [Escherichia coli], encoded by fre (b3844); located in cytosol
- NAD(P)H + 3,4-dehydrothiomorpholine-3-carboxylate + 2 H+ => NAD(P)+ + thiomorpholine-3-carboxylate (EC 1.5.1.25; 1.5.1.25-RXN)
   enzyme: ketimine reductase [Homo sapiens], encoded by CRYM (Q14894)
- tetrahydromethanopterin + NAD(P)+ <=> 7,8-dihydromethanopterin + NAD(P)H + H+ (EC 1.5.1.47; RXN-10029)
   enzyme: dihydromethanopterin reductase [NAD(P)] [Methylobacterium extorquens], encoded by dmrA (MexAM1_META1p4312)
- 2 H+ + riboflavin + NADPH => reduced riboflavin + NADP+ (EC 1.5.1.30; NADPH-DEHYDROGENASE-FLAVIN-RXN)
   enzyme: flavin reductase [Escherichia coli], encoded by cysJ (b2764); cofactors: FAD, FMN; inhibited by dibenziodolium, NADP+ (competitive); located in cytosol
   enzyme: riboflavin reductase [Escherichia coli], encoded by fre (b3844); inhibited by adenosine-2',5'-bisphosphate (competitive), iodoacetate, N-ethylmaleimide, lumichrome, AMP; located in cytosol
- an N10-formyltetrahydrofolate + H2O + NADP+ <=> a tetrahydrofolate + CO2 + NADPH + H+ (EC 1.5.1.6; FORMYLTETRAHYDROFOLATE-DEHYDROGENASE-RXN)
   enzyme: 10-formyltetrahydrofolate dehydrogenase [Homo sapiens], encoded by ALDH1L1 (O75891), ALDH1L2 (Q3SY69)
- 2 trans-4-hydroxy-L-proline + oxygen => 2 H+ + 2 (3R,5S)-3-hydroxy-1-pyrroline-5-carboxylate + 2 H2O (EC 1.5.99.-; HYDROXYPRODEHYDROG-RXN)
   enzyme: hydroxyproline oxidase, gene not recorded
- a folate + NADPH + H+ => a 7,8-dihydrofolate + NADP+ (EC 1.5.1.3; RXN-18357)
   enzyme: folate reductase [Homo sapiens], encoded by DHFR (P00374)
- norspermine + oxygen + H2O => norspermidine + 3-aminopropanal + hydrogen peroxide (EC 1.5.3.16; RXN-10464)
   enzyme: norspermine oxidase [Arabidopsis thaliana], encoded by PAO1 (At5g13700); cofactors: FAD; located in peroxisome
- 2 reduced factor 420 + oxygen => 2 oxidized factor 420 + 2 H2O (EC 1.5.3.22; RXN-14991)
   enzyme: coenzyme F420H2 oxidase [Methanothermobacter marburgensis], encoded by fprA (MTBMA_c17400); cofactors: a [4Fe-4S] iron-sulfur cluster, FMN
- an oxidized flavin + NADH + H+ => a reduced flavin + NAD+ (EC 1.5.1.36; RXN-12446)
   enzyme: flavin reductase (NADH) [Rhodococcus jostii], encoded by hsaB (RHA1_ro04542)
   enzyme: flavin reductase (NADH) [Mycobacterium tuberculosis], encoded by hsaB (Rv3567c)
   enzyme: flavin reductase (NADH) [Pseudomonas fluorescens], encoded by styB (O06835)
   enzyme: flavin:NADH reductase [Escherichia coli], encoded by hpaC (Q57501)
